MNXR162481: reaction in the MetaNetX namespace

Reaction: (3E,5Z,8Z)-Tetradecatrienoyl Coenzyme A = Trans-2-Cis,Cis-4,8-Tetradecatrienoyl Coenzyme A
Mass and charge balanced.

The same reaction in each source database:
- BiGG RE3000M: Trans-2-Cis,Cis-4,8-Tetradecatrienoyl Coenzyme A = (3E,5Z,8Z)-Tetradecatrienoyl Coenzyme A
